MNXR135395: R05084

Reaction: AH2 (MNXM1102421) + 5-pyridoxolactone (MNXM6939) = isopyridoxal (MNXM3037) + A (MNXM35)
Not balanced or not checked.
Compounds:
- AH2 (MNXM1102421; seedM:cpd11610)
- 5-pyridoxolactone (MNXM6939; chebi:2124), C8H7NO3, charge 0, SMILES CC1=C(O)C2=C(C=N1)C(=O)OC2
- isopyridoxal (MNXM3037; chebi:17889), C8H9NO3, charge 0, SMILES CC1=C(O)C(CO)=C(C=O)C=N1
- A (MNXM35; chebi:13193), H4*, charge 0, SMILES [H][*]([H])([H])[H]

The same reaction in each source database:
- ModelSEED rxn06851 (R05084): Isopyridoxal + A = 5-Pyridoxolactone + AH2
